MNXR143411: Gamma-glutamyl hydrolase

Reaction: (6S)-5,6,7,8-tetrahydrofolate (MNXM1103936) + 3 H(+) (MNXM1) + L-glutamate (MNXM741173) = THF-L-glutamate (MNXM1104336) + H2O (WATER)
Mass and charge balanced.
Compounds:
- (6S)-5,6,7,8-tetrahydrofolate (MNXM1103936; chebi:57453), C19H21N7O6, charge -2, SMILES NC1=NC2=C(N[C@@H](CNC3=CC=C(C(=O)N[C@@H](CCC(=O)[O-])C(=O)[O-])C=C3)CN2)C(=O)N1
- H(+) (MNXM1; mnx:PROTON), H, charge 1, SMILES [H+]
- L-glutamate (MNXM741173; chebi:29985), C5H8NO4, charge -1, SMILES [NH3+][C@@H](CCC(=O)[O-])C(=O)[O-]
- THF-L-glutamate (MNXM1104336; keggC:C09332), C24H30N8O9, charge 0, SMILES NC1=NC2=C(N[C@@H](CNC3=CC=C(C(=O)N[C@@H](CCC(=O)N[C@@H](CCC(=O)O)C(=O)O)C(=O)O)C=C3)CN2)C(=O)N1
- H2O (WATER; mnx:WATER), H2O, charge 0, SMILES [H]O[H]
EC numbers: 3.4.17.11 (glutamate carboxypeptidase)

The same reaction in each source database:
- BiGG THFGLUH (Gamma-glutamyl hydrolase): L-Glutamate + H+ + 5,6,7,8-Tetrahydrofolate = H2O H2O + Tetrahydrofolyl Glu 2  C24H27N8O9
